Phosphatidylethanolamine biosynthesis in Histophilus somni (strain 2336) (Haemophilus somnus)

Class: Phospholipid metabolism

Sub-pathway: phosphatidylethanolamine from CDP-diacylglycerol
Step 2 of 2: Phosphatidylserine decarboxylase proenzyme, gene psd (HSM_0318), UniProt B0UWL4, EC 4.1.1.65
  a 1,2-diacyl-sn-glycero-3-phospho-L-serine + H(+) = a 1,2-diacyl-sn-glycero-3-phosphoethanolamine + CO2 [RHEA:20828]
  Cofactors: pyruvate
  Location: Cell membrane; Peripheral membrane protein
  Evidence for the pathway: by sequence model
